Pathway: thiamine diphosphate biosynthesis
Organism: Streptococcus gordonii (strain Challis / ATCC 35105 / BCRC 15272 / CH1 / DL1 / V288)

Class: Cofactor biosynthesis

Member: Probable tRNA sulfurtransferase, gene thiI (SGO_0815), UniProt A8AWF4, EC 2.8.1.4
  [ThiI sulfur-carrier protein]-S-sulfanyl-L-cysteine + a uridine in tRNA + 2 reduced [2Fe-2S]-[ferredoxin] + ATP + H(+) = [ThiI sulfur-carrier protein]-L-cysteine + a 4-thiouridine in tRNA + 2 oxidized [2Fe-2S]-[ferredoxin] + AMP + diphosphate [RHEA:24176]
  [ThiS sulfur-carrier protein]-C-terminal Gly-Gly-AMP + S-sulfanyl-L-cysteinyl-[cysteine desulfurase] + AH2 = [ThiS sulfur-carrier protein]-C-terminal-Gly-aminoethanethioate + L-cysteinyl-[cysteine desulfurase] + A + AMP + 2 H(+) [RHEA:43340]
  Location: Cytoplasm
  Function: Catalyzes the ATP-dependent transfer of a sulfur to tRNA to produce 4-thiouridine in position 8 of tRNAs, which functions as a near-UV photosensor. Also catalyzes the transfer of sulfur to the sulfur carrier protein ThiS, forming ThiS-thiocarboxylate. This is a step in the synthesis of thiazole, in the thiamine biosynthesis pathway. The sulfur is donated as persulfide by IscS.
  Evidence for the pathway: by sequence model
